Reaction: 2 an oxidized adrenodoxin + cortisol + H2O = 2 H(+) + 11-deoxycortisol + O2 + 2 a reduced  adrenodoxin
Mass and charge balanced.
Compounds:
- an oxidized adrenodoxin (MNXM1195; metacycM:Oxidized-adrenal-ferredoxins), Fe2S2*8, charge 2, SMILES [*][*][Fe+3]1([*][*])[S-2][Fe+3]([*][*])([*][*])[S-2]1
- cortisol (MNXM730404; chebi:17650), C21H30O5, charge 0, SMILES C[C@]12CCC(=O)C=C1CC[C@@H]1[C@@H]2[C@@H](O)C[C@@]2(C)[C@H]1CC[C@]2(O)C(=O)CO
- H2O (WATER; mnx:WATER), H2O, charge 0, SMILES [H]O[H]
- H(+) (MNXM1; mnx:PROTON), H, charge 1, SMILES [H+]
- 11-deoxycortisol (MNXM728289; chebi:28324), C21H30O4, charge 0, SMILES C[C@]12CCC(=O)C=C1CC[C@@H]1[C@@H]2CC[C@@]2(C)[C@H]1CC[C@]2(O)C(=O)CO
- O2 (MNXM735438; chebi:15379), O2, charge 0, SMILES O=O
- a reduced  adrenodoxin (MNXM804; metacycM:Reduced-adrenal-ferredoxins), Fe2S2*8, charge 1, SMILES [*][*][Fe+2]1([*][*])[S-2][Fe+3]([*][*])([*][*])[S-2]1

The same reaction in each source database:
- MetaCyc: 11-desoxycortisol + 2 a reduced  adrenodoxin + dioxygen + 2 H+ => H2O + cortisol + 2 an oxidized adrenodoxin
- ModelSEED: O2 + 2 H+ + Cortodoxone + 2 Reduced-adrenal-ferredoxins = H2O + Cortisol + 2 Oxidized-adrenal-ferredoxins

Names: steroid 11beta-monooxygenase
EC numbers: 1.14.15.4 (steroid 11beta-monooxygenase)
Source identifiers: MetaCyc RXN66-357, ModelSEED rxn45455
MetaNetX MNXR123736
